NTF3
Organism: Homo sapiens
Protein name: Neurotrophin-3

Receptors in cell-cell communication lists:
- NTRK3 (NT-3 growth factor receptor): listed by Baccin 2019 (via LIANA), CellCall (via LIANA), CellChatDB (via LIANA), CellChatDB v2, CellPhoneDB (via LIANA), CellPhoneDB v5, CellTalkDB, Cellinker (via LIANA), ConnectomeDB2025, EMBRACE (via LIANA), Guide to Pharmacology (via LIANA), HPMR (via LIANA), LIANA consensus, LRdb, NicheNet v1, NicheNet v2, OmniPath ligrecextra, Pavlicev 2017, Qiao 2014, Ramilowski 2015, Raredon 2019, connectomeDB2020, iTALK; NT signalling; secreted signaling; Signaling by Neurotrophin; ligand-receptor; secreted ligand; literature supported; stimulation; Neurotrophins; PMID 27908981, 7679912, 9488719, 9973222, 1653651, 10713102, 23331499, 9775403
- NTRK1 (High affinity nerve growth factor receptor): listed by Baccin 2019 (via LIANA), CellCall (via LIANA), CellChatDB (via LIANA), CellChatDB v2, CellPhoneDB (via LIANA), CellPhoneDB v5, CellTalkDB, Cellinker (via LIANA), ConnectomeDB2025, EMBRACE (via LIANA), Kirouac 2010 (via LIANA), LIANA consensus, LRdb, NicheNet v1, NicheNet v2, OmniPath ligrecextra, Pavlicev 2017, Qiao 2014, Ramilowski 2015, connectomeDB2020, iTALK; NT signalling; secreted signaling; Signaling by Neurotrophin; ligand-receptor; secreted ligand; literature supported; stimulation; PMID 27908981, 17439940
- NTRK2 (BDNF/NT-3 growth factors receptor): listed by Baccin 2019 (via LIANA), CellCall (via LIANA), CellChatDB (via LIANA), CellChatDB v2, CellPhoneDB (via LIANA), CellPhoneDB v5, CellTalkDB, Cellinker (via LIANA), ConnectomeDB2025, EMBRACE (via LIANA), LIANA consensus, LRdb, NicheNet v1, NicheNet v2, OmniPath ligrecextra, Pavlicev 2017, Qiao 2014, Ramilowski 2015, Raredon 2019, connectomeDB2020, iTALK; NT signalling; secreted signaling; Signaling by Neurotrophin; ligand-receptor; secreted ligand; literature supported; stimulation; Neurotrophins; PMID 27908981, 8621424
- NGFR (Tumor necrosis factor receptor superfamily member 16): listed by Baccin 2019 (via LIANA), CellCall (via LIANA), CellChatDB v2, CellPhoneDB (via LIANA), CellPhoneDB v5, CellTalkDB, ConnectomeDB2025, EMBRACE (via LIANA), Guide to Pharmacology (via LIANA), Kirouac 2010 (via LIANA), LIANA consensus, LRdb, NicheNet v1, NicheNet v2, OmniPath ligrecextra, Pavlicev 2017, Qiao 2014, Ramilowski 2015, connectomeDB2020, iTALK; NT signalling; secreted signaling; Signaling by Neurotrophin; ligand-receptor; secreted ligand; inferred from the human pair; literature supported; stimulation; PMID 20036257, 27434667, 9775403
- SORCS2 (VPS10 domain-containing receptor SorCS2): listed by NicheNet v1; predicted